Pharmacogenomics-based systematic review of coronary artery disease based on personalized medicine procedure
Pharmacogenomics-based systematic review of coronary artery disease based on personalized medicine procedure. Siamak Kazemi Asl, et al. Heliyon. 2024 Apr 15;10(7):e28983. PMC11004819, F3

The most significant signaling pathway of 71 genes resulted from Cytoscape.

Possible Homo sapiens genes, matched automatically to the figure's text: FDFT1, HMGCR, ABCG5, ABCG8, SQLE, ACSS1, CYP7A1, LDLR, LRP1, LPL, LIPC, SOAT1, DGAT1, PDIA2, MTTP, SCARB1, CETP, PLTP, LCAT, ABCA1, APOC2, APOC1, APOC3, APOB, APOA5, APOA4, MIR33A, MIR33B
